Pathway figure: The phenolic compound biosynthesis pathway
Paper: The Strawberry Pathogenesis-related 10 (PR-10) Fra a Proteins Control Flavonoid Biosynthesis by Binding to Metabolic Intermediates. Ana Casañal, et al. J Biol Chem. 2013 Dec 6;288(49):35322-35332. PMC3853281, FIGURE 1

Caption: The phenolic compound biosynthesis pathway. A schematic representation of the phenylpropanoid and flavonoid biosynthesis pathway is shown. Major families of flavonoid compounds are highlighted. Flavonoids are characterized by the presence of the flavan nucleus with A, B, and C rings as indicated (inset). Final products of the flavonoid pathway such as pelargonidin 3-O-glucoside, are often glycosylated at the position 3 of the C ring of the flavan nucleus. Suppression of Fra a protein expression affects the expression of phenylalanine ammonia lyase (PAL) and chalcone synthase (CHS) genes (red inverted triangles) and alters phenolic compound accumulation with an increase in the levels of catechin and a decreased accumulation of anthocyanins (as indicated by arrows) ().
